Transcription factor: HDAC7 (histone deacetylase 7)
Species: Homo sapiens
Database: CollecTRI
Content: signed transcription factor to target gene interactions collected from curated and text-mined resources

Activated targets (1):
- CDKN1A (cyclin dependent kinase inhibitor 1A): TRRUST; PMID 20693714

Repressed targets (12):
- MEF2A (myocyte enhancer factor 2A): TRRUST; PMID 11585834
- MAML1 (mastermind like transcriptional coactivator 1): TRRUST (sign from the factor's usual mode); PMID 20203086
- CYP7A1 (cytochrome P450 family 7 subfamily A member 1): TRRUST (sign from the factor's usual mode); PMID 17654698
- AKAP12 (A-kinase anchoring protein 12): TRRUST; PMID 22584896
- MEF2D (myocyte enhancer factor 2D): TRRUST; PMID 11585834
- NR4A1 (nuclear receptor subfamily 4 group A member 1): TRRUST (sign from the factor's usual mode); PMID 15623513
- MMP10 (matrix metallopeptidase 10): TRRUST; PMID 16873063, 20693714
- MEF2C (myocyte enhancer factor 2C): TRRUST; PMID 11585834
- ESR1 (estrogen receptor 1): TRRUST; PMID 21078666
- ACTN4 (actinin alpha 4): TRRUST; PMID 16980305
- HIF1A (hypoxia inducible factor 1 subunit alpha): TRRUST (sign from the factor's usual mode); PMID 20693714, 22172637
- HDC (histidine decarboxylase): TRRUST; PMID 17827213
